# T-box(Leu) regulon

Organism: Pediococcus pentosaceus ATCC 25745
Source: RegPrecise 3
Regulator type: RNA regulatory element
Size: 1 genes in 1 operons
Method: comparative genomics reconstruction; positions are relative to the first gene's start codon

Regulated operons:
Operon leuS
  Element: AAATATTGTCGATAA... at -265 (score 104.3)
  leuS (PEPE_0645): Leucyl-tRNA synthetase (EC 6.1.1.4)

Biological process: Amino acid metabolism
Effector: Leu-tRNA
Regulator family: RF00230
Regulog: T-box(Leu) - Lactobacillaceae
